Pathway figure: Multi-omic map of the lipid-producing yeast Rhodosporidium toruloides
Paper: A multi-omic map of the lipid-producing yeast Rhodosporidium toruloides. Zhiwei Zhu, et al. Nat Commun. 2012 Oct 9;3:1112. PMC3493640, F1
Possible Homo sapiens genes, matched automatically to the figure's text: HK2, HK1, GAPDH, MDH2, FAS, ERG, ACO2, IDI1, KLHL27

Caption: The metabolic network that was reconstructed from the KEGG pathway and SGD annotation (http://www.yeastgenome.org/) included glycolysis (grey), the pentose phosphate pathway (olive), the TCA cycle, fatty acid de novo synthesis, isoprenoid biosynthesis (blue), triacylglycerol and phospholipid biosynthesis (purple) and lipolysis, β-oxidation in mitochondria (orange) or peroxisomes (pale green) and the glyoxylate cycle. Metabolic reactions that were present in R. toruloides but absent in S. cerevisiae are indicated with blue arrows, and upregulation and downregulation of genes in response to nitrogen depletion are highlighted in red and green, respectively. Abbreviations for the components of the fatty acid synthase system are ACP, acyl carrier protein; AT, acyltransferase; DH, dehydratase; ER, enoyl reductase; KR, ketoacyl reductase; KS, ketoacyl synthase; MPT, malonyl/palmitoyl transferase; PPT, phosphopantetheine transferase. More abbreviations, gene symbols, annotations and expression abundance data are included in .
